Organism: Homo sapiens

Complexes listed under this subunit:
- CENPI, CENPK, [this subunit] [PDB, hu.MAP3; PDB:7pb4]

Subunit: CENPH